Automatic matches of the figure's words to Homo sapiens gene names (unchecked): PHGDH, PSAT1, PSPH

Caption: The Serine-glycine biosynthesis pathway. The glycolysis pathway and glutamine catabolism provide an intermediate metabolite, 3-PG, which is gradually catalyzed into serine by PHGDH, PSAT1 and PSPH. Finally, serine is converted into glycine by SHMT1/2. Yellow ovals represent metabolic enzymes. 3-PG, 3-phosphoglycerate; 3-PHP, 3-phosphate hydroxypyruvate; 3-Pser, 3-phosphoserine; α-KG, α-ketoglutarate; OAA, oxaloacetate; PHGDH, phosphoglycerate dehydrogenase; PSAT, phosphoserine aminotransferase; PSPH, phosphoserine phosphatase; SHMT, serine hydroxymethyltransferase; TCA, tricarboxylic acid.
Paper: Serine, glycine and one-carbon metabolism in cancer (Review). Sijing Pan, et al. Int J Oncol. 2021 Feb;58(2):158-170. PMC7864012, F1
Pathway figure: Serine-glycine biosynthesis pathway
